Curated chemical-gene interactions, Comparative Toxicogenomics Database
Organism: Mus musculus

Interactions in context:
- the compound inhibits the reaction [Lipopolysaccharides results in increased expression of NOS2 mRNA] (PMID 15863904)
- the compound inhibits the reaction [Lipopolysaccharides results in increased expression of NOS2 protein] (PMID 15863904)

Compound: N1-benzyl-4-methylbenzene-1,2-diamine (MeSH C497734)
